Network: Mutation-activated GNAS to CRHR-PKA-ACTH signaling pathway
KEGG network element N00326, Homo sapiens
Type: Variant

## Definition
GNAS* -> ADCY -> cAMP -> PKA -> CREB -> ACTH

## Steps
1) GNAS* activates ADCY (ADCY1, ADCY2, ADCY3, ADCY4, ADCY5, ADCY6, ADCY7, ADCY8, ADCY9).
2) ADCY leads to cAMP (3', 5'-Cyclic AMP).
3) cAMP activates PKA (PRKACA+PRKACB+PRKACG).
4) PKA activates CREB (CREB3, CREB1, ATF2, ATF6B, CREB3L4, ATF4, CREB3L2, CREB3L3, CREB3L1, CREB5).
5) CREB activates ACTH (POMC).

## Variants
2778v1 (GNAS*)  GNAS activating mutation

## Metabolites
3',5'-Cyclic AMP (C00575)

## Genes
GNAS; GNAS complex locus (GeneID 2778)
ADCY1; adenylate cyclase 1 (GeneID 107)
ADCY2; adenylate cyclase 2 (GeneID 108)
ADCY3; adenylate cyclase 3 (GeneID 109)
ADCY4; adenylate cyclase 4 (GeneID 196883)
ADCY5; adenylate cyclase 5 (GeneID 111)
ADCY6; adenylate cyclase 6 (GeneID 112)
ADCY7; adenylate cyclase 7 (GeneID 113)
ADCY8; adenylate cyclase 8 (GeneID 114)
ADCY9; adenylate cyclase 9 (GeneID 115)
PRKACA; protein kinase cAMP-activated catalytic subunit alpha (GeneID 5566)
PRKACB; protein kinase cAMP-activated catalytic subunit beta (GeneID 5567)
PRKACG; protein kinase cAMP-activated catalytic subunit gamma (GeneID 5568)
CREB3; cAMP responsive element binding protein 3 (GeneID 10488)
CREB1; cAMP responsive element binding protein 1 (GeneID 1385)
ATF2; activating transcription factor 2 (GeneID 1386)
ATF6B; activating transcription factor 6 beta (GeneID 1388)
CREB3L4; cAMP responsive element binding protein 3 like 4 (GeneID 148327)
ATF4; activating transcription factor 4 (GeneID 468)
CREB3L2; cAMP responsive element binding protein 3 like 2 (GeneID 64764)
CREB3L3; cAMP responsive element binding protein 3 like 3 (GeneID 84699)
CREB3L1; cAMP responsive element binding protein 3 like 1 (GeneID 90993)
CREB5; cAMP responsive element binding protein 5 (GeneID 9586)
POMC; proopiomelanocortin (GeneID 5443)

## Network maps
Cushing syndrome (nt06360)

## Pathways
Cushing syndrome (hsa04934)

## Diseases
Cushing syndrome (H01431)
Pituitary adenomas (H01102)

## References
Fukuoka H and Takahashi Y. The role of genetic and epigenetic changes in pituitary tumorigenesis. Neurol Med Chir (Tokyo) 54 Suppl 3:943-57 (2014) doi:10.2176/nmc.suppl.2014-3
Melmed S. Pathogenesis of pituitary tumors. Nat Rev Endocrinol 7:257-66 (2011) doi:10.1038/nrendo.2011.40
